RHEA:19557: steroid 9alpha-monooxygenase

Enzyme classification: EC 1.14.99.24, steroid 9alpha-monooxygenase
Equation: pregna-4,9(11)-diene-3,20-dione + AH2 + O2 = 9,11alpha-epoxypregn-4-ene-3,20-dione + A + H2O
Left side:
- pregna-4,9(11)-diene-3,20-dione: CHEBI:16744; formula C21H28O2, charge 0; SMILES CC(=O)[C@H]1CC[C@H]2[C@@H]3CCC4=CC(=O)CC[C@]4(C)C3=CC[C@]12C
- AH2 [hydrogen donor]: CHEBI:17499; formula H2R, charge 0; SMILES [H]*[H]
- O2 [dioxygen]: CHEBI:15379; formula O2, charge 0; SMILES O=O
Right side:
- 9,11alpha-epoxypregn-4-ene-3,20-dione [9,11α-epoxypregn-4-ene-3,20-dione]: CHEBI:17206; formula C21H28O3, charge 0; SMILES CC(=O)[C@H]1CC[C@H]2[C@@H]3CCC4=CC(=O)CC[C@]4(C)[C@]34O[C@@H]4C[C@]12C
- A [hydrogen acceptor]: CHEBI:13193; formula R, charge 0; SMILES *
- H2O [water]: CHEBI:15377; formula H2O, charge 0; SMILES O
Reaction SMILES (left to right): [H][C@@]12CC[C@H](C(C)=O)[C@@]1(C)CC=C1[C@@]3(C)CCC(=O)C=C3CC[C@]12[H].[H]*[H].O=O>>[H][C@@]12CCC3=CC(=O)CC[C@]3(C)[C@]13O[C@@H]3C[C@]1(C)[C@@H](C(C)=O)CC[C@@]21[H].*.[H]O[H]
Status: approved, chemically balanced.
Gene Ontology function: GO:0050292 steroid 9-alpha-monooxygenase activity
Cross-references: MetaCyc STEROID-9-ALPHA-MONOOXYGENASE-RXN; KEGG R04392
Comment: Published in: Navarro, I., Font, I., Fabrias, G. and Camps, F. Stereospecificity of the (E)- and (Z)-11 myristoyl desaturases in the biosynthesis of Spodoptera littoralis sex pheromone. J. Am. Chem. Soc. 119 (1997) 11335–11336.

Literature: PMID:10563812, PMID:2295634
